Pathway figure: Urinary Untargeted Metabolic Profile Differentiates Children with Autism from Their Unaffected Siblings
Paper: Urinary Untargeted Metabolic Profile Differentiates Children with Autism from Their Unaffected Siblings. Anna Maria Timperio, et al. Metabolites. 2022 Sep;12(9):797. PMC9503174, F6
Candidate Mus musculus genes, from OCR of the figure and alias matching: Comp, Pah, sal

Caption: Intermediates of the phenylalanine/L-tyrosine pathway by human cells and gut bacteria, leading also to the formation of 4-ethylphenol sulfate (4-EPS) and p-cresol. are presented as the differences between autistic subjects in red and typically-developing siblings in green. The columns represent the mean ± SD (n = 14) of each metabolite concentration. * p < 0.05, ** p < 0.01, etabolites derived from bacterial degradation are boxed in green, metabolites from human cell production in blue. Solid lines represent established reactions, dotted lines represent presumed reactions taking place.
